Organism: Streptomyces leeuwenhoekii

Member: Myo-inositol dehydrogenase Hyg17, gene hyg17, UniProt A0A0F7VN41, EC 1.1.1.-
  myo-inositol + NAD(+) => myo-inosose-5 + NADH + H(+) [RHEA:79419] PMID:38505238
  Function: Dehydrogenase involved in the biosynthesis of the aminocyclitol moiety of hygromycin A, a broad-spectrum antibiotic (PubMed:38505238). Catalyzes the NAD(+)-dependent oxidation of myo-inositol to myo-inosose-5 (neo-inosose) (PubMed:38505238). Shows reduced activity with scyllo-inositol, minimal activity with L-chiro-inositol and no activity with D-glucose, D-chiro-inositol, epi-inositol, muco-inositol and allo-inositol (PubMed:38505238). Is specific for NAD(+) and cannot use NADP(+) (PubMed:38505238).
  Evidence for the pathway: curator inference (PMID:38505238)

Pathway: Antibiotic biosynthesis in Streptomyces leeuwenhoekii.
